Organism: Aspergillus flavus SRRC 0537
Core enzymes: NRPS-like

Genes, in cluster order
- asaA (AZL87942.1; 338 aa, -): transcription coregulator AsaA
- asaB (AZL87943.1; 298 aa, +): 2OG-Fe(II)-dependent dioxygenase AsaB
- asaC (AZL87944.1; 1021 aa, -): NRPS-like enzyme AsaC
- asaD (AZL87945.1; 519 aa, +): cytochrome P450 monooxygenase AsaD
- asaR (AZL87946.1; 634 aa, +): transcription factor AsaR
- asaE (AZL87947.1; 442 aa, +): major facilitator superfamily transporter AsaE

References: doi:10.3920/WMJ2018.2397

The cluster makes aspergillic acid (FunBGCs FBGC00133).